# density-regulated protein
KEGG ortholog K24272
Symbol: DENR, TMA22

## Functional classification
- KEGG Orthology (KO) > Brite Hierarchies > Protein families: genetic information processing > Messenger RNA biogenesis
- Messenger RNA biogenesis > Eukaryotic type > mRNA surveillance and transport factors > Transport factors > eIF4F and regulatory proteins

## Genes in model organisms
- Homo sapiens (human): DENR
- Mus musculus (house mouse): Denr
- Drosophila melanogaster (fruit fly): DENR
- Caenorhabditis elegans (nematode): Y47D3A.21
- Saccharomyces cerevisiae (budding yeast): TMA22
- Arabidopsis thaliana (thale cress): AT5G11900
- Rattus norvegicus (rat): Denr
- Danio rerio (zebrafish): denr
- Schizosaccharomyces pombe (fission yeast): tma22
- Oryza sativa japonica (Japanese rice): 4327323

## Cross-references
- COG: COG0023

## References
- Deyo JE et al. drp, a novel protein expressed at high cell density but not during growth arrest. DNA Cell Biol 17:437-47 (1998) PMID:9628587
